Pip4k2b, phosphatidylinositol-5-phosphate 4-kinase, type II, beta (Mus musculus)
============================================================

Lipid-related gene in the LIPID MAPS Proteome Database (LMP001737). Gene ID 108083. UniProt Q3UJ95.

Synonyms: AI848124; PI5P4Kbeta; Pip5k2b; c11
Map Location: 11 D 11 61.07 cM
Similarity: Contains PIPK domain.
GO function: 1-phosphatidylinositol-4-phosphate 5-kinase activity (ISO)
GO process: phosphatidylinositol metabolic process (IDA); phosphatidylinositol phosphorylation (ISO)
Domains: Phosphatidylinositol-4-phosphate 5-kinase; Phosphatidylinositol-4-phosphate 5-kinase, C-terminal; Phosphatidylinositol-4-phosphate 5-kinase, N-terminal domain; Phosphatidylinositol-4-phosphate 5-kinase, core; Phosphatidylinositol-4-phosphate 5-kinase, core, subgroup